# diamine oxidase
EC 1.4.3.22
Class: Oxidoreductases > Acting on the CH-NH2 group of donors > With oxygen as acceptor
Systematic name: histamine:oxygen oxidoreductase (deaminating)
Also called: amine oxidase (ambiguous); amine oxidase (copper-containing) (ambiguous); CAO (ambiguous); Cu-containing amine oxidase (ambiguous); copper amine oxidase (ambiguous); diamine oxidase (ambiguous); diamino oxhydrase (ambiguous); histaminase; histamine deaminase (incorrect); semicarbazide-sensitive amine oxidase (incorrect); SSAO (incorrect)

## Reaction
histamine + H2O + O2 = (imidazol-4-yl)acetaldehyde + NH3 + H2O2

## Reactions in KEGG
Putrescine + Oxygen + H2O <=> 4-Aminobutyraldehyde + Ammonia + Hydrogen peroxide (R01151)
1,3-Diaminopropane + Oxygen + H2O <=> 3-Aminopropanal + Ammonia + Hydrogen peroxide (R03139)
Tryptamine + H2O + Oxygen <=> Indole-3-acetaldehyde + Ammonia + Hydrogen peroxide (R02173)
N-Methylhistamine + H2O + Oxygen <=> Methylimidazole acetaldehyde + Ammonia + Hydrogen peroxide (R04674)
N-Methylputrescine + Oxygen + H2O <=> 4-Methylaminobutanal + Hydrogen peroxide + Ammonia (R05334)
Histamine + Oxygen + H2O <=> Imidazole-4-acetaldehyde + Ammonia + Hydrogen peroxide (R02150)

## Substrates
histamine; H2O; O2

## Products
(imidazol-4-yl)acetaldehyde; NH3; H2O2

## Pathways
Arginine and proline metabolism (map00330)
Histidine metabolism (map00340)
Tryptophan metabolism (map00380)
Metabolic pathways (map01100)

## Comment
A group of enzymes that oxidize diamines, such as histamine, and also some primary monoamines but have little or no activity towards secondary and tertiary amines. They are copper quinoproteins (2,4,5-trihydroxyphenylalanine quinone) and, like EC 1.4.3.21 (primary-amine oxidase) but unlike EC 1.4.3.4 (monoamine oxidase), they are sensitive to inhibition by carbonyl-group reagents, such as semicarbazide.

## Orthologs
diamine oxidase (AOC1, ABP1, K11182): human AOC1

## History
EC 1.4.3.22 created 2007 (EC 1.4.3.6 created 1961, part-incorporated 2008)

## References
Zeller EA. Diamine oxidases. In: Boyer PD, Lardy H, Myrback K (eds). The Enzymes. 2nd ed. Vol. 8. New York: Academic Press; 1963. p. 313-335.
Crabbe MJ et al. Human placental diamine oxidase. Improved purification and characterization of a copper- and manganese-containing amine oxidase with novel substrate specificity. Biochem J 155:679-87 (1976) PMID:182134
Chassande O et al. The human gene for diamine oxidase, an amiloride binding protein. Molecular cloning, sequencing, and characterization of the promoter. J Biol Chem 269:14484-9 (1994) PMID:8182053
Houen G. Mammalian Cu-containing amine oxidases (CAOs): new methods of analysis, structural relationships, and possible functions. APMIS Suppl 96:1-46 (1999) PMID:10668504
Elmore BO et al. Human kidney diamine oxidase: heterologous expression, purification, and characterization. J Biol Inorg Chem 7:565-79 (2002) PMID:12072962
